KCS15, 3-ketoacyl-CoA synthase 15 (Arabidopsis thaliana)
========================================================

Lipid-related gene in the LIPID MAPS Proteome Database (LMP009696). Gene ID 824381. UniProt Q9SUY9.

Synonyms: 3-ketoacyl-CoA synthase 15; KCS15
Alternate names: 3-ketoacyl-CoA synthase 15
EC Number: 2.3.1.199
Summary: Encodes KCS15, a member of the 3-ketoacyl-CoA synthase family involved in the biosynthesis of VLCFA (very long chain fatty acids).
Catalytic Activity: A very-long-chain acyl-CoA + malonyl-CoA = CoA + a very-long-chain 3-oxoacyl-CoA + CO(2).
Induction: Repressed by herbicides such as flufenacet and benfuresate. {ECO:0000269 PubMed:12916765}.
Pathway: Lipid metabolism; fatty acid biosynthesis.
Similarity: Belongs to the chalcone/stilbene synthases family. {ECO:0000305}.
Similarity: Contains 1 FAE (fatty acid elongase) domain. {ECO:0000305}.
Subcellular Location: Membrane {ECO:0000305}; Multi-pass membrane protein {ECO:0000305}.
GO function: transferase activity, transferring acyl groups other than amino-acyl groups (IEA)
GO process: fatty acid biosynthetic process (IEA)
GO component: integral component of membrane (IEA)
Domains: 3-Oxoacyl-[acyl-carrier-protein (ACP)] synthase III C-terminal; FAE1/Type III polyketide synthase-like protein; Thiolase-like; Thiolase-like, subgroup; Very-long-chain 3-ketoacyl-CoA synthase